Pathway: AMP biosynthesis via de novo pathway
Organism: Mycobacterium bovis (strain ATCC BAA-935 / AF2122/97)

Class: Purine metabolism

Sub-pathway: AMP from IMP
Step 1 of 2: Adenylosuccinate synthetase, gene purA (BQ2027_MB0364C), UniProt P65881, EC 6.3.4.4
  IMP + L-aspartate + GTP = N(6)-(1,2-dicarboxyethyl)-AMP + GDP + phosphate + 2 H(+) [RHEA:15753]
  Cofactors: Mg(2+)
  Location: Cytoplasm
  Function: Plays an important role in the de novo pathway of purine nucleotide biosynthesis. Catalyzes the first committed step in the biosynthesis of AMP from IMP.
  Evidence for the pathway: by sequence model
